MNXR204990: reaction in the MetaNetX namespace

Reaction: GT1a (MNXM1564004) [side 1] = GT1a (MNXM1564004) [side 2]
Mass and charge balanced. Transport between compartments.
Compounds:
- GT1a (MNXM1564004; vmhM:gt1a_hs), C78H127N5O47*, charge -3, SMILES [*]C(=O)N[C@@H](CO[C@@H]1O[C@H](CO)[C@@H](O[C@@H]2O[C@H](CO)[C@H](O[C@@H]3O[C@H](CO)[C@H](O)[C@H](O[C@@H]4O[C@H](CO)[C@H](O)[C@H](O[C@]5(C(=O)[O-])C[C@H](O)[C@@H](NC(C)=O)C([C@H](O)[C@@H](CO)O[C@]6(C(=O)[O-])C[C@H](O)[C@@H](NC(C)=O)C([C@H](O)[C@H](O)CO)O6)O5)[C@H]4O)[C@H]3NC(C)=O)[C@H](O[C@]3(C(=O)[O-])C[C@H](O)[C@@H](NC(C)=O)C([C@H](O)[C@H](O)CO)O3)[C@H]2O)[C@H](O)[C@H]1O)[C@H](O)/C=C/CCCCCCCCCCCCC

The same reaction in each source database:
- VMH GT1Ate: GT1a [cytosol] => GT1a [extracellular]
- VMH GT1Atg: GT1a [cytosol] => GT1a [Golgi]
